Organism: Homo sapiens

Regulation collected from pathway and interaction resources:
- MYC (Myc proto-oncogene protein) activates [this gene product] [SPIKE; PMID 17093053]
- hsa-miR-1-3p targets the mRNA of [this gene product] [miRecords; PMID 15685193]
- Binding partners, no direction known: CFTR [HINT, SPIKE; PMID 17110338, 26618866, 29924966, 17145710]; TNFRSF1B [HINT, IntAct, SPIKE; PMID 14743216, 33961781]

Intercellular roles and location: intracellular, receptor

Target: XPNPEP3
Identifier: Q9NQH7
Protein name: Xaa-Pro aminopeptidase 3